Terminal oxidases

Organism: Bacillus subtilis 168
Source: SubtiWiki functional category

Genes and their functions:
- ctaC (BSU_14890): respiration
   product: cytochrome-c oxidase (subunit II)
   EC: 1.9.3.1
   reaction: 4 [Fe(II)cytochrome c] + 4 H+ + O2 => 4 [Fe(III)cytochrome c] + 2 H2O (according to UniProt)
   cofactors: Cu(A) [PMID 10837475]
   localization: cell membrane [PMID 23880299]
- ctaD (BSU_14900): respiration
   product: cytochrome-c oxidase (subunit I)
   EC: 1.9.3.1
   reaction: 4 [Fe(II)cytochrome c] + 4 H+ + O2 => 4 [Fe(III)cytochrome c] + 2 H2O (according to UniProt)
   cofactors: 2 heme A molecules, Cu(B) [PMID 10837475]
   localization: cell membrane (according to Swiss-Prot)
- ctaE (BSU_14910): respiration
   product: cytochrome-c oxidase (subunit III)
   EC: 1.9.3.1
   reaction: 4 [Fe(II)cytochrome c] + 4 H+ + O2 => 4 [Fe(III)cytochrome c] + 2 H2O (according to UniProt)
   localization: cell membrane [PMID 23880299]
- ctaF (BSU_14920): respiration
   product: cytochrome-c oxidase (subunit IV)
   EC: 1.9.3.1
   reaction: 4 [Fe(II)cytochrome c] + 4 H+ + O2 => 4 [Fe(III)cytochrome c] + 2 H2O (according to UniProt)
   localization: cell membrane (according to Swiss-Prot)
- ctaG (BSU_14930): formation of functional cytochrome C-oxidase (caa3)
   localization: cell membrane (according to UniProt)
- ctaK (BSU_30660): assembly of the CuA center in cytochrome caa3 (together with sco)
   reaction: assembly of the CuA center in cytochrome caa3 (together with sco) [PMID 33590545]
   localization: cell membrane (lipoprotein) [PMID 33590545]
- ctaM (BSU_19140): control of activity of both cytochrome caa3 and cytochrome aa3
   reaction: control of activity of both cytochrome caa3 and cytochrome aa3 [PMID 33590545]
   localization: cell membrane [PMID 33590545]
- cydA (BSU_38760): respiration
   product: cytochrome bd ubiquinol oxidase (subunit I), high affinity terminal oxidase
   reaction: 2 ubiquinol + n H+ + O2 => 2 ubiquinone + n H+ + 2 H2O (according to UniProt)
   cofactors: heme b, heme d (according to UniProt)
   localization: cell membrane (according to Swiss-Prot)
- cydB (BSU_38750): respiration
   product: cytochrome bd ubiquinol oxidase (subunit II), high affinity terminal oxidase
   reaction: 2 ubiquinol + n H+ + O2 => 2  ubiquinone + n H+ + 2 H2O (according to UniProt)
   cofactors: heme b, heme d (according to UniProt)
   localization: cell membrane (according to Swiss-Prot)
- cydC (BSU_38740): required for expression of cytochrome bd
   product: ABC transporter  (membrane protein)
   localization: cell membrane [PMID 10092453]
- cydD (BSU_38730): required for expression of cytochrome bd
   product: ABC transporter  (ATP-binding protein)
   localization: cell membrane [PMID 10092453]
- qoxA (BSU_38170): respiration
   product: cytochrome aa3 quinol oxidase (subunit II)
   EC: 1.10.3.-
   reaction: 2 quinol + O2 => 2 quinone + 2 H2O (according to UniProt)
   localization: cell membrane [PMID 18763711]
- qoxB (BSU_38160): respiration
   product: cytochrome aa3 quinol oxidase (subunit I)
   EC: 1.10.3.-
   reaction: 2 quinol + O2 => 2 quinone + 2 H2O (according to UniProt)
   cofactors: Cu(B) [PMID 10837475]
   localization: cell membrane [PMID 18763711]
- qoxC (BSU_38150): respiration
   product: cytochrome aa3 quinol oxidase (subunit III)
   EC: 1.10.3.-
   reaction: 2 quinol + O2 => 2 quinone + 2 H2O (according to UniProt)
   localization: cell membrane (according to UniProt)
- qoxD (BSU_38140): respiration
   product: cytochrome aa3 quinol oxidase (subunit IV)
   EC: 1.10.3.-
   reaction: 2 quinol + O2 => 2 quinone + 2 H2O (according to UniProt)
   localization: cell membrane (according to UniProt)
- sco (BSU_21750): maturation of cytochrome c oxidase caa3
   product: synthesis of cytochrome oxidase protein
   reaction: electron transfer to the maturing oxidase cytochrome c oxidase caa3 [PMID 19921776]
   cofactors: contains copper bound by two cysteines and a histidine residue [PMID 19921776]
   localization: lipoprotein, cell membrane  [PMID 19921776]
- ythA (BSU_30710): respiration
   product: cytochrome bd2, menaquinol oxidase (7:1 protons)
   localization: cell membrane (according to UniProt)
- ythB (BSU_30720): respiration
   product: cytochrome bd2, menaquinol oxidase (7:1 protons)
   localization: cell membrane (according to UniProt)

Parent categories: Metabolism > Electron transport and ATP synthesis > Respiration
